An enzyme

## Reaction
* penicillin + H2O = a carboxylate + 6-aminopenicillanate

## Reactions in KEGG
* Penicillin + H2O <=> Carboxylate + 6-Aminopenicillanate (R02170)
* Penicillin G + H2O <=> 6-Aminopenicillanate + Phenylacetic acid (R04103)

## Substrates
* penicillin; H2O

## Products
* carboxylate; 6-aminopenicillanate

## Pathways
* Penicillin and cephalosporin biosynthesis (map00311)
* Biosynthesis of secondary metabolites (map01110)

Name of this enzyme: penicillin amidase
EC 3.5.1.11
Class: Hydrolases > Acting on carbon-nitrogen bonds, other than peptide bonds > In linear amides
Systematic name: penicillin amidohydrolase
Also called: penicillin acylase; benzylpenicillin acylase; novozym 217; semacylase; alpha-acylamino-beta-lactam acylhydrolase; ampicillin acylase

## Orthologs
* penicillin V amidase (yxeI, K24041)
* penicillin G amidase (pac, K01434)

## History
* EC 3.5.1.11 created 1961

## References
* Sakaguchi K and Murao S. A preliminary report on a new enzyme, "penicillin-amidase". J Agric Chem Soc Jpn 23:411 (1950)
